A KEGG ortholog group

Functional classification:
  KEGG Orthology (KO) > Brite Hierarchies > Protein families: metabolism > Peptidases and inhibitors
  Enzymes > 3. Hydrolases > 3.4  Acting on peptide bonds (peptidases) > 3.4.21  Serine endopeptidases > 3.4.21.105  rhomboid protease
  Peptidases and inhibitors > Serine peptidases > Family S54: Rhomboid family

This ortholog is rhomboid protease GlpG.
KEGG ortholog K02441
Symbol: glpG
EC: 3.4.21.105

Genes in model organisms:
  Escherichia coli K-12 MG1655: glpG
  Pseudomonas aeruginosa PAO1: PA3086

Cross-references:
  COG: COG0705
  TC: 9.B.104.1.1 9.B.104.1.7

References:
  Choi YL et al. Nucleotide sequence of the glpR gene encoding the repressor for the glycerol-3-phosphate regulon of Escherichia coli K12. Nucleic Acids Res 16:7732 (1988) PMID:3045764
  Maegawa S et al. Proteolytic action of GlpG, a rhomboid protease in the Escherichia coli cytoplasmic membrane. Biochemistry 44:13543-52 (2005) doi:10.1021/bi051363k
